MNXR197007: methane monooxygenase (particulate)

Reaction: (2R)-pentan-2-ol + an electron-transfer quinone + H2O = an electron-transfer quinol + pentane + O2
Mass and charge balanced.
EC numbers: 1.14.18.3 (methane monooxygenase (particulate))

The same reaction in each source database:
- MetaCyc RXN-17665: pentane + an electron-transfer quinol + dioxygen => (2R)-pentan-2-ol + an electron-transfer quinone + H2O
